ZBTB20 (zinc finger and BTB domain containing 20)
Homo sapiens, CollecTRI2

Regulator class: DNA-binding transcription factor
Content: signed links from curated resources and from text mining of abstracts (ExTRI2); counts in brackets are statements of an increase or a decrease

Activated targets (24):
- HSPB8 (heat shock protein family B (small) member 8): ExTRI2; PMID 32844471
- TRPV1 (transient receptor potential cation channel subfamily V member 1): ExTRI2; PMID 25369838
- MAPK1 (mitogen-activated protein kinase 1): ExTRI2; PMID 22777671
- TRPA1 (transient receptor potential cation channel subfamily A member 1): ExTRI2; PMID 25369838
- CKMT2 (creatine kinase, mitochondrial 2): ExTRI2; PMID 32844471
- CALB1 (calbindin 1): ExTRI2 (2 up, 0 down); PMID 19955470
- MUC13 (mucin 13, cell surface associated): ExTRI2; PMID 26935145
- EGFR (epidermal growth factor receptor): ExTRI2 (3 up, 0 down); PMID 29700307, 32703411
- TFRC (transferrin receptor): ExTRI2; PMID 32844471
- AKT1 (AKT serine/threonine kinase 1): ExTRI2 (2 up, 0 down); PMID 29700307
- OGDHL (oxoglutarate dehydrogenase L): ExTRI2; PMID 32844471
- CREB1 (cAMP responsive element binding protein 1): ExTRI2; PMID 22777671
- IL10 (interleukin 10): ExTRI2; PMID 35522722
- BCL11B (BCL11 transcription factor B): ExTRI2; PMID 19955470
- ALPP (alkaline phosphatase, placental): ExTRI2; PMID 26183640
- SATB2 (SATB homeobox 2): ExTRI2; PMID 23283686, 19955470
- COX7A1 (cytochrome c oxidase subunit 7A1): ExTRI2; PMID 32844471
- PROKR2 (prokineticin receptor 2): ExTRI2; PMID 27657167
- PRL (prolactin): ExTRI2 (4 up, 0 down); PMID 36288554, 27079169, 26782407
- MCL1 (MCL1 apoptosis regulator, BCL2 family member): ExTRI2; PMID 24711582
- TRPM8 (transient receptor potential cation channel subfamily M member 8): ExTRI2; PMID 25369838
- GH1 (growth hormone 1): ExTRI2; PMID 26782407
- GFAP (glial fibrillary acidic protein): ExTRI2; PMID 27000654
- PLN (phospholamban): ExTRI2; PMID 38166470

Repressed targets (15):
- AFP (alpha fetoprotein): ExTRI2, SIGNOR, NTNU Curated (0 up, 27 down); PMID 23776228, 18669658, 26173901, 29700307, 21654638, 21702992, 24463079, 23347387 and 2 more
- ATP2A2 (ATPase sarcoplasmic/endoplasmic reticulum Ca2+ transporting 2): ExTRI2; PMID 38166470
- CCND1 (cyclin D1): ExTRI2 (1 up, 1 down); PMID 26893361, 25311537, 29700307
- CDKN1A (cyclin dependent kinase inhibitor 1A): ExTRI2; PMID 26893361, 25311537
- DCTN6 (dynactin subunit 6): ExTRI2; PMID 26893361, 25311537
- FBP1 (fructose-bisphosphatase 1): ExTRI2, NTNU Curated (0 up, 3 down); PMID 22374165
- FOXO1 (forkhead box O1): ExTRI2 (0 up, 5 down); PMID 25311537, 26893361
- FOXP3 (forkhead box P3): ExTRI2; PMID 35872083
- GPC3 (glypican 3): ExTRI2 (0 up, 2 down); PMID 24463079
- LPL (lipoprotein lipase): ExTRI2 (0 up, 3 down); PMID 34580885
- NFKBIA (NFKB inhibitor alpha): ExTRI2, SIGNOR (0 up, 9 down); PMID 23776228, 26183640, 32363359, 31556767
- POU3F2 (POU class 3 homeobox 2): ExTRI2 (0 up, 2 down); PMID 27000654
- PPARG (peroxisome proliferator activated receptor gamma): ExTRI2 (0 up, 2 down); PMID 33604532
- SOX9 (SRY-box transcription factor 9): ExTRI2 (0 up, 4 down); PMID 25564625
- VEGFA (vascular endothelial growth factor A): ExTRI2 (1 up, 2 down); PMID 25564625

Targets with no sign in the literature, given a positive sign by the database's default rules (20):
- NR1D1 (nuclear receptor subfamily 1 group D member 1): ExTRI2; PMID 27282384
- SNAP25 (synaptosome associated protein 25): ExTRI2; PMID 25062845
- NR2F1 (nuclear receptor subfamily 2 group F member 1): ExTRI2; PMID 27282384
- SOX5 (SRY-box transcription factor 5): ExTRI2; PMID 23283686
- ZFPM2 (zinc finger protein, FOG family member 2): ExTRI2; PMID 23283686
- CNTN4 (contactin 4): ExTRI2; PMID 25062845
- FEZF2 (FEZ family zinc finger 2): ExTRI2; PMID 23283686
- MEF2C (myocyte enhancer factor 2C): ExTRI2; PMID 23283686
- CUX1 (cut like homeobox 1): ExTRI2; PMID 23283686
- CUX2 (cut like homeobox 2): ExTRI2; PMID 23283686
- NRXN3 (neurexin 3): ExTRI2; PMID 25062845
- ADAMTS4 (ADAM metallopeptidase with thrombospondin type 1 motif 4): ExTRI2; PMID 37052702
- NRXN1 (neurexin 1): ExTRI2; PMID 25062845
- TLE4 (TLE family member 4, transcriptional corepressor): ExTRI2; PMID 23283686
- RORB (RAR related orphan receptor B): ExTRI2; PMID 23283686
- MMP13 (matrix metallopeptidase 13): ExTRI2; PMID 37052702
- FOXP2 (forkhead box P2): ExTRI2; PMID 23283686
- TBR1 (T-box brain transcription factor 1): ExTRI2; PMID 23283686
- SCN2A (sodium voltage-gated channel alpha subunit 2): ExTRI2; PMID 25062845
- GRIN1 (glutamate ionotropic receptor NMDA type subunit 1): ExTRI2; PMID 22777671
